MNXR205525: reaction in the MetaNetX namespace

Reaction: NADH (MNXM10) + 3-oxo-6Z,9Z,12Z-octadecatrienoyl-CoA (MNXM1560322) + H(+) (MNXM1) = 3(S)-hydroxy-6Z,9Z,12Z-octadecatrienoyl-CoA (MNXM1560321) + NAD(+) (MNXM8)
Mass and charge balanced.

The same reaction in each source database:
- VMH HMR_3454: Nicotinamide adenine dinucleotide + 3(S)-hydroxy-6Z,9Z,12Z-octadecatrienoyl-CoA => h + Nicotinamide adenine dinucleotide - reduced + 3-oxo-6Z,9Z,12Z-octadecatrienoyl-CoA
- VMH RE2991X: Nicotinamide adenine dinucleotide + 3(S)-hydroxy-6Z,9Z,12Z-octadecatrienoyl-CoA => h + Nicotinamide adenine dinucleotide - reduced + 3-oxo-6Z,9Z,12Z-octadecatrienoyl-CoA
